MNXR143200: Hexa-acyl LPS biosynthesis

Reaction: 3 UDP (MNXM1102128) + LPS with hexaacyl lipidA (MNXM148331) + 4 ADP (MNXM40333) = UDP-N-acetyl-alpha-D-glucosamine (MNXM1104529) + UDP-alpha-D-galactose (MNXM1104754) + ADP-D-glycero-beta-D-manno-heptose (MNXM1107947) + 3 ADP-L-glycero-beta-D-manno-heptose (MNXM1108522) + UDP-alpha-D-glucose (MNXM1364019) + KO-KDO-laur-hde-lipid4 (MNXM148302)
Not balanced or not checked.

The same reaction in each source database:
- BiGG LPS_YPhexa (Hexa-acyl LPS biosynthesis): 4 ADP C10H12N5O10P2 + 7 H+ + 3 UDP C9H11N2O12P2 + LPS with hexaacyl lipidA = ADP-D-glycero-D-manno-heptose + 3 ADP-L-glycero-D-manno-heptose + UDP-N-acetyl-D-glucosamine + UDPglucose + UDPgalactose + KO-KDO-laur-hde-lipid4[c]
